EC 3.4.24.18: meprin A (BRENDA) (part 2 of 5)
Function in Mus musculus: physiological function (the metalloproteases meprin alpha and meprin beta are involved in inflammation, neurodegeneration, cancer and fibrosis, overview) [Broder 2013a]; metabolism (role of interaction of mannan-binding protein with meprins at the initial step of complement activation in ischemia/reperfusion injury to mouse kidney. Co-localization of the enzyme with serum-type mannan-binding protein and C3b on both the cortex and the medulla in the renal I/R-operated mouse kidney) [Hirano 2012]; physiological function (serum-type mannan-binding protein interacts with meprins in vivo in the I/R-operated mouse kidney and initiates the complement activation through the interaction with meprins in vitro, overview) [Hirano 2012]; malfunction (meprin alpha knock-out mice exhibit decreased collagen deposition in skin resulting in impaired tensile strength, overview. Overexpression of meprin metalloproteases occurs under fibrotic conditions in the skin (keloids) and the lung (pulmonary hypertension)) [Prox 2015]; metabolism (meprins show higher substrate and cleavage specificity compared to matrix metalloproteases) [Prox 2015]; physiological function (the enzyme is involved in inflammation by the release and maturation of cytokines and proteoglycans, it induces extracellular matrix assembly and fibrosis, and enhances cancer progression through transactivation of epidermal growth factor receptors. The cleavage of fibrillar procollagen by the enzyme is required and sufficient to induce collagen fibril assembly) [Prox 2015]; malfunction (enzyme-deficient mice show lower amounts of mature collagen I compared with wild-type mice and exhibit significantly reduced collagen deposition in skin, along with markedly decreased tissue tensile strength) [Broder 2013b]; physiological function (physiological relevance of the unique ability of meprin alpha and meprin beta, EC 3.4.24.63, to remove the both the C- and N-propeptides of type I procollagen, subsequently releasing fibril-forming mature collagen molecules. The enzyme contributes to the integrity of connective tissue in skin) [Broder 2013b]; evolution (the enzyme encoded by Mmepa belongs to the BTP cluster of the astacin enzyme family. Structure-activity relationship of astacin metalloproteases, EDTA is used to dock into the active site cleft of the astacins to know the interaction network and to identify the important residues for binding, comparative three-dimensional structure homology modeling and docking study, and potential binding site, detailed overview) [Chaudhuri 2018]
Function in Mus musculus: the hydrogen bonding residues of the enzyme are Thr151 and Leu210, comparative three-dimensional structure homology modeling (template crystal structure PDB ID 4GWN) and docking study, and potential binding site, detailed overview [Chaudhuri 2018]; physiological function (actinonin, a meprin alpha and meprin beta (EC 3.4.24.63) inhibitor, does not inhibit the Reelin-cleaving activity of cerebellar granular neurons (CGN) and the amount of Reelin fragments in brains of meprin beta knock-out mice is not significantly different from that of the wild-type, indicating that meprin beta does not play a major role in Reelin cleavage under basal conditions. Meprin alpha and meprin beta probably join the modulators of Reelin signalling as they cleave Reelin at a specific site and are upregulated under specific pathological conditions) [Sato 2015]
Localisation in Mus musculus: membrane [Beynon 1981, Dumermuth 1991]; membrane (intrinsic protein) [Butler 1987]; membrane (renal brush border membrane) [Butler 1987, Barnes 1989, Kounnas 1991, Marchand 1994, Wolz 1995]; membrane (cell surface metalloproteinase, alphabeta-heterodimers firmly attached to brush border membrane, alpha2-homodimers only associated with membrane) [Marchand 1994]; membrane (beta subunits are type I integral membrane proteins and alpha subunits are disulfide linked to or non-covalently associated with membrane-anchored meprin beta subunits) [Marchand 1995]; plasma membrane (membrane-bound) [Doll 2002]; membrane (membrane-bound) [Kadowaki 2000]; cell surface [Bertenshaw 2001]; extracellular [Hengst 2004, Chaudhuri 2018, Sato 2015]; brush border membrane (brush-border membranes of proximal tubules and intestines) [Kaushal 2013]; extracellular (shedded meprin A) [Kaushal 2013]; membrane (meprin A, is a membrane-associated neutral metalloendoprotease. Importance of a sheddase involved in the release of membrane-associated meprin A under pathological conditions) [Kaushal 2013]; brush border membrane [Niyitegeka 2015, Broder 2013a, Keiffer 2014]; extracellular (meprin alpha is constitutively shed by furin during the secretory pathway and secreted into extracellular space. Meprin alpha tends to oligomerize to huge complexes ring and chain like structures up to the mega Dalton range, which makes it the largest extracellular protease) [Prox 2015]
Source tissue in Mus musculus: kidney [Beynon 1981, Butler 1987, Kounnas 1991, Marchand 1994, Wolz 1994, Broder 2013a, Hirano 2012, Keiffer 2014]; intestine (from duodenum to rectum) [Barnes 1989]; kidney (lumen of proximal tubule, juxtamedullary nephrons) [Barnes 1989]; tissue distribution (immuno-peroxidase staining), not in brain or spinal cord [Barnes 1989]; bladder [Kaushal 2013]; brain [Kaushal 2013, Sato 2015]; breast cancer cell [Kaushal 2013]; colorectal carcinoma cell [Kaushal 2013]; epithelium [Kaushal 2013]; gastrointestinal cancer cell [Kaushal 2013]; kidney (meprin A distribution in the mouse kidney, immunolacalization, overview) [Kaushal 2013]; large intestine [Kaushal 2013]; leukocyte [Kaushal 2013]; mesenteric lymph node [Kaushal 2013]; mucinous ovarian adenocarcinoma cell (primary) [Kaushal 2013]; skin (epithelium) [Kaushal 2013]; small intestine [Kaushal 2013]; kidney (the enzyme is abundantly expressed in the brush border membranes of kidney proximal tubules. Localization of meprin A in the glomeruli of diabetic kidneys) [Niyitegeka 2015]; renal tubule [Niyitegeka 2015]; intestine [Broder 2013a]; co-localization of the enzyme with serum-type mannan-binding protein and C3b on both the cortex and the medulla in the renal I/R-operated mouse kidney, overview [Hirano 2012]; renal proximal tubule [Hirano 2012]; large intestine (enzyme expression) [Prox 2015]; leukocyte (enzyme expression) [Prox 2015]; skin (the enzyme is highly up-regulated in keloid tissue) [Prox 2015]; small intestine (enzyme expression) [Prox 2015]; fibroblast [Broder 2013b]; skin [Broder 2013b]; neuron (cerebellar granular neurons) [Sato 2015]
Post-translational modification in Mus musculus: glycoprotein [Beynon 1981]; glycoprotein (about 18% carbohydrates, mostly N-linked sugars) [Butler 1987]; glycoprotein (30% Asp-linked carbohydrates, no glycolipid anchor) [Barnes 1989]; glycoprotein (complex-type glycosylation) [Kounnas 1991]; glycoprotein (30% oligosaccharides) [Marchand 1994]; glycoprotein (no sialic acid) [Wolz 1995]; glycoprotein (nine out of ten potential glycoslytation sites are glycosylated. Removal of two glycans at N234 and N270, as well as removal of glycan at N452, decrease the chemical and thermal stability of the homooligomer without affecting quarternary structure) [Ishmael 2006]; proteolytic modification (activation of the inactive zymogen by proteases) [Broder 2013a]; glycoprotein (the enzyme is highly glycosylated) [Hirano 2012]; proteolytic modification (activation of recombinant zymogen enzyme by trypsin) [Keiffer 2014]; proteolytic modification (meprins are secreted as zymogens and are activated by trypsin-like serine proteases) [Prox 2015]
Variants in Mus musculus: H167A (site-directed mutagenesis) [Doll 2002]; Y226F (site-directed mutagenesis) [Doll 2002]; N152Q (site-directed mutagenesis) [Kadowaki 2000]; N234Q (site-directed mutagenesis) [Kadowaki 2000]; N270Q (site-directed mutagenesis) [Kadowaki 2000]; N330Q (site-directed mutagenesis) [Kadowaki 2000]; N41Q (site-directed mutagenesis) [Kadowaki 2000]; N426Q (site-directed mutagenesis) [Kadowaki 2000]; N452Q (site-directed mutagenesis) [Kadowaki 2000]; N546Q (site-directed mutagenesis) [Kadowaki 2000]; N553Q (site-directed mutagenesis) [Kadowaki 2000]; N614Q (site-directed mutagenesis) [Kadowaki 2000]; F161R (site-directed mutagenesis) [Villa 2003]; P228K (site-directed mutagenesis) [Villa 2003]; Y199K (site-directed mutagenesis) [Villa 2003]; replacement of enzyme transmembrane and cytoplasmic domains, alphaT and alphaC, with their beta counterparts allows rapid movement of the alpha subunit to the cell surface. Enzyme alphaT and alphaC domains substituted into mephrin beta delayed movement of this chimera through the secretory pathway. Enzyme mutant C320ADELTAI, lacking a 56 amino acid inserted domain and unable to form disulfide bridges or higher order oligomers, is transported through the secretory pathway, but more slowly than mephrin beta [Hengst 2004]; N152Q/N270Q (no formation of intersubunit disulfide bonds and noncovalent association of subunits, loss of enzymatic activity) [Ishmael 2006]; meprin A subunit alpha knock-out mice exhibit a more severe intestinal injury and inflammation than their wild-type counterparts following oral administration of dextran sulfate sodium [Banerjee 2009]; generation of meprin beta knockout mice [Broder 2013a]; preparation of biotin-labeled mouse meprins [Hirano 2012]; generation of knock-out mice deficient for meprin alpha, phenotype, overview [Prox 2015]; generation of meprin A deficient Mep1a-/- mice, phenotype overview. Maturation of type I procollagen is reduced in skin and primary fibroblasts from Mep1a?/? mice, the skin shows reduced tensile strength [Broder 2013b]
Subunits in Mus musculus: oligomer (x * 81000, mouse, SDS-PAGE in the presence of 2-mercaptoethanol) [Beynon 1981]; dimeric meprin seems to be catalytically active [Butler 1987]; tetramer (SDS-PAGE) [Butler 1987]; tetramer (4 * 85000, mouse) [Butler 1987, Wolz 1995]; tetramer (in the presence of 2-mercaptoethanol) [Butler 1987, Wolz 1995]; oligomer (x * 80000, SDS-PAGE, reducing conditions) [Barnes 1989]; oligomer (x * 90000, mouse, SDS-PAGE, reducing conditions) [Barnes 1989, Wolz 1995]; tetramer (4 * 90000, mouse, SDS-PAGE, reducing conditions) [Kounnas 1991]; the basic covalently linked structure is a dimer [Marchand 1994]; beta-subunit is a type I transmembrane protein [Marchand 1994]; oligomer (x * 69000 + x * 79000, mouse, deglycosylated alpha and beta-subunit, SDS-PAGE in the presence of 2-mercaptoethanol) [Marchand 1994]; oligomer (x * 86000, mouse, performic acid oxidized enzyme, sedimentation equilibrium centrifugation with 4 M guanidine-HCl) [Marchand 1994]; tetramer (x * 90000 + x * 110000, mouse, SDS-PAGE) [Marchand 1994]; tetramer (disulfide-bridged dimers (alpha2 or alphabeta) aggregate non-covalently to form higher MW complexes, predominantly tetramers) [Marchand 1994]; the mouse enzyme is composed of disulfide linked dimers associating non-covalently to form tetramers and sometimes higher order oligomers [Wolz 1995]; octamer (8 * 90000, SDS-PAGE) [Doll 2002, Ishmael 2001]; oligomer [Bertenshaw 2001]; enzyme forms oligomers of ten or more subunits with intersubunit disulfide bonds and further association of subunits. No single glycan is essential for oligomer formation [Ishmael 2006]; heterodimer (meprin A is composed of alpha- and beta-subunits) [Kaushal 2013]; meprin alpha is a multidomain metalloprotease, enzyme domain structure, overview. It tends to oligomerize to huge complexes ring and chain like structures up to the mega Dalton range, which makes it the largest extracellular protease. The enzyme consists of a propeptide (PRO), a catalytic domain (CAT), a MAM (meprin A5 protein tyrosine phosphatase mu) domain, a TRAF (tumor-necrosis-factor-receptor-associated factor) domain, an EGF (epidermal growth factor) like domain, a transmembrane region and a C-terminal part. Additionally, there is a so called inserted domain found in meprin alpha between the TRAF and the EGF like domain. This inserted domain is cleaved by furin resulting in secretion into extracellular space [Prox 2015]
Molecular weight in Mus musculus: 81000 Da (x * 81000, mouse, SDS-PAGE in the presence of 2-mercaptoethanol) [Beynon 1981]; 270000-320000 Da (mouse, gel filtration) [Beynon 1981, Wolz 1995]; amino acid composition [Butler 1987]; 85000 Da (4 * 85000, mouse) [Butler 1987, Wolz 1995]; 320000 Da (mouse, gel filtration, SDS-PAGE in the absence of 2-mercaptoethanol) [Butler 1987, Wolz 1995]; amino acid sequence alignment of meprin A and PPH [Dumermuth 1991]; 80000 Da (x * 80000, SDS-PAGE, reducing conditions) [Barnes 1989]; 90000 Da (x * 90000, mouse, SDS-PAGE, reducing conditions) [Barnes 1989, Wolz 1995]; amino acid composition (of meprin A and B) [Kounnas 1991]; 90000 Da (4 * 90000, mouse, SDS-PAGE, reducing conditions) [Kounnas 1991]; 69000 Da (x * 69000 + x * 79000, mouse, deglycosylated alpha and beta-subunit, SDS-PAGE in the presence of 2-mercaptoethanol) [Marchand 1994]; 79000 Da (x * 69000 + x * 79000, mouse, deglycosylated alpha and beta-subunit, SDS-PAGE in the presence of 2-mercaptoethanol) [Marchand 1994]; 86000 Da (x * 86000, mouse, performic acid oxidized enzyme, sedimentation equilibrium centrifugation with 4 M guanidine-HCl) [Marchand 1994]; 90000 Da (x * 90000 + x * 110000, mouse, SDS-PAGE) [Marchand 1994]; 110000 Da (x * 90000 + x * 110000, mouse, SDS-PAGE) [Marchand 1994]; 167000 Da (mouse, native enzyme, sedimentation equilibrium centrifugation with 4 M guanidine-HCl) [Marchand 1994]; 171000 Da (mouse, SDS-PAGE, 3-20% gradient gel, non-reducing conditions) [Marchand 1994]; 204000 Da (mouse, alpha2 homodimer, SDS-PAGE, non-reducing conditions) [Marchand 1994]; 224000 Da (mouse, alphabeta homodimer, SDS-PAGE, non-reducing conditions) [Marchand 1994]; 245000 Da (mouse, PAGE in the presence of 4 M urea) [Marchand 1994]; 250000 Da (above, mouse, SDS-PAGE, 10% homogenous gel, non-reducing conditions) [Marchand 1994]; 360000 Da (mouse, sedimentation equilibrium centrifugation) [Marchand 1994]; 495000 Da (mouse, PAGE) [Marchand 1994]; amino acid sequence of protease domain of meprin A compared to that of meprin B, EC 3.4.24.63 [Wolz 1994]; amino acid sequence, domain structure and tertiary structure deduced from cDNAs [Wolz 1995]; 90000 Da (8 * 90000, SDS-PAGE) [Doll 2002, Ishmael 2001]; 95000 Da (SDS-PAGE) [Kadowaki 2000]; molecular weight above the highest marker 669000, gel filtration [Ishmael 2001]; 86000 Da (monomeric molecular mass of a meprin alpha-subunit) [Bylander 2007]; 6400000 Da (meprin alpha forms large oligomers up to 6.4 MDa) [Prox 2015]
pH optimum in Mus musculus: pI: 4.3 [Beynon 1981]; 9.5 (azocasein as substrate) [Beynon 1981]; pI: multiple bonds in the range of 4-5, presumably due to glycosylation [Butler 1987, Wolz 1995]; 6.8 (assay at) [Bao 2013]; 7.5 (assay at) [Keiffer 2014]
Temperature optimum in Mus musculus: 37 °C (assay at) [Beynon 1981, Butler 1987, Barnes 1989, Kounnas 1991, Wolz 1995, Bao 2013, Keiffer 2014, Sato 2015]; 30 °C (assay at) [Wolz 1994, Wolz 1995]; 30 °C (nitrobradykinin assay) [Wolz 1995]
pH stability in Mus musculus: 7 (below, rapid irreversible denaturation) [Butler 1987]; 7.5 (t1/2: 30 min at 60°C) [Butler 1987]
Thermal stability in Mus musculus: 60 °C (t1/2: 30 min at pH 7.5) [Butler 1987]; 58 °C (t1/2: 50 min) [Kounnas 1991]; 52 °C (quite stable, less than 10% activity lost in 30 min) [Doll 2002]; 55 °C (wild-type enzyme retains 55% activity after 20 min, similar results for the mutants N41Q, N330Q, N426Q, N452Q, N546Q, and N553Q, mutants N234Q, N270Q, and N614Q retains 10% activity after 20 min, N152Q retains 6% activity after 5 min) [Kadowaki 2000]
Storage in Mus musculus: -20°C, 1 mg enzyme/ml, more than a year with little loss of activity [Wolz 1995]; 4°C, 1 mg enzyme/ml at least 2 weeks with little loss of activity [Wolz 1995]
Cloning in Mus musculus: human PPH [Dumermuth 1991]; mouse [Wolz 1995]; human embryonic kidney 293 cells stably transfected with cDNA [Doll 2002]; pcDNAI/Amp plasmid containing full-length wild-type meprin alpha-subunit cDNA transfected into MDCK cells and human embryonic kidney 293 cells [Kadowaki 2000]; expressed in human embryonic kidney 293 cells [Ishmael 2001]; expressed in human embryonic kidney 293 cells ATCC 1573 CRL [Villa 2003]; meprin alpha subunit [Herzog 2009]; recombinant expression of homomeric enzyme in HEK-293 cells [Bao 2013]; recombinant expression of C-terminally His6-tagged meprin alpha protein (1-615) in human HEK-293 cells [Keiffer 2014]; gene Mep1A, sequence comparisons [Chaudhuri 2018]; gene MEP1A, recombinant enzyme expression in COS-7 and HEK293T cells [Sato 2015]
Purification in Mus musculus: solubilized from 100000 g sediment with toluene and trypsin [Beynon 1981]; partial [Barnes 1989]; recombinant enzyme [Ishmael 2001]; purification of oligomeric meprin A from kidney cortex [Herzog 2009]; isolation of meprins from the mouse kidneys by immunoaffinity chromatography using mannan-binding protein resin [Hirano 2012]; recombinant His6-tagged meprin alpha protein (1-615) from HEK-293 cells by metal-chelating affinity chromatography [Keiffer 2014]
Application in Mus musculus: medicine db/db mice lacking the hypothalamic leptin receptor, representing a model of type 2 diabetes mellitus, manifest decreased enzyme and meprin-beta gene and protein expression before the development of overt kidney disease. Inverse relationship between renal enzyme content and the severity of the renal injury. Treatment with an inhibitor of angiotensin-converting enzyme is more effective than ANG II receptor type I blocker therapy in ameliorating diabetic nephrosis [Mathew 2005]; pharmacology (in a mouse model of sepsis induced by cecal ligation puncture that results in elevated levels of serum interleukin 1beta, meprin inhibitor actinonin significantly reduces levels of serum interleukin 1beta) [Herzog 2009]; medicine (meprin A subunit alpha knock-out mice exhibit a more severe intestinal injury and inflammation than their wild-type counterparts following oral administration of dextran sulfate sodium) [Banerjee 2009]; medicine (meprin inhibition is therapeutically useful in atherosclerosis prevention) [Gao 2009]
Names used in Mus musculus: meprin A from mouse, endopeptidase-2 from rat and PPH from human are closely related enzymes of the astacin family [Barnes 1989]; meprin A metalloprotease [Kadowaki 2000]; metalloprotease meprin A [Bertenshaw 2001]; meprin A metalloproteinase [Ishmael 2001, Kaushal 2013]; meprin metalloproteinase [Villa 2003]; mouse meprin alpha [Villa 2003]; meprin-alpha [Mathew 2005]; meprin alpha [Gao 2010, Broder 2013a, Hirano 2012, Keiffer 2014, Prox 2015, Broder 2013b, Chaudhuri 2018, Sato 2015]; meprin metalloprotease [Niyitegeka 2015]; procollagen proteinase [Prox 2015]; MEP1A [Chaudhuri 2018]; Mmepa [Chaudhuri 2018]

Protein in Homo sapiens: PPH [Sterchi 1988a, Dumermuth 1991, Yamaguchi 1994, Wolz 1995, Sterchi 1988b]; studied in [Kruse 2004, Bylander 2007, Heinzelmann-Schwarz 2007, Becker-Pauly 2007, Ohler 2010, Boerrigter 2009, Dickey 2010, Garcํa-Caballero 2011, Kaushal 2013, Madoux 2014, Keiffer 2014, Chaudhuri 2014, Prox 2015]; patients with diabetes mellitus [DeGuzman 2004]; MEP1A (Q16819) [Banerjee 2009, Schuette 2010, Schulze 2018, Chaudhuri 2016, Becker-Pauly 2015, Breig 2017]; gene MEP1A [Broder 2013a]; MEP1A (Q16819), MEP1B (Q16820) (MEP1A (Q16819): subunit alpha; MEP1B (Q16820): subunit beta) [Herzog 2014]
Natural substrates and products in Homo sapiens: Parathyroid hormone + H2O -> ? (involved in PTH-degradation in human kidney) [Yamaguchi 1994]; collagen type IV + H2O -> ? (meprin alpha can degrade collagen type IV) [Ohler 2010]; interleukin-1beta + H2O -> ? (meprin beta activates interleukin 18) [Ohler 2010]; procollagen III + H2O -> ? (meprin alpha can process procollagen III) [Ohler 2010]; tissue growth factor-alpha + H2O -> ? (meprin alpha can process tissue growth factor-alpha) [Ohler 2010]; meprin interacts with epithelial Na+ channel (ENaC) [Garcํa-Caballero 2011]; angiotensin I + H2O -> ? (in human small intestine) [Kaushal 2013]; angiotensin II + H2O -> ? (in human small intestine) [Kaushal 2013]; bradykinin + H2O -> ? (in human small intestine) [Kaushal 2013]; insulin B chain + H2O -> ? (in human small intestine) [Kaushal 2013]; luteinizing-hormone-releasing hormone + H2O -> ? (in human small intestine) [Kaushal 2013]; the enzyme is capable of hydrolyzing and processing a large number of substrates, including extracellular matrix proteins, cytokines, adherens junction proteins, hormones, bioactive peptides, and cell surface proteins [Kaushal 2013]; oxytocin + H2O -> ? (in human small intestine) [Kaushal 2013]; Substance P + H2O -> ? (in human small intestine) [Kaushal 2013]; B-type natriuretic peptide + H2O -> ? [Broder 2013a]; E-cadherin + H2O -> ? (an extracellular matrix-related substrate) [Prox 2015]; fibrillar procollagen type I + H2O -> fibrillar collagen type I + fibrillar collagen type I propeptide (the enzyme is capable of cleaving off the globular C- and N-terminal prodomains of fibrillar collagen type I and type III. Cleavage sites are at positions YYRA1218-/-1219DDAN and VRDR1227/-1228DLEV for the alpha1(I) chain, and additionally GGGY1108-/-1109DFGY for alpha2(I). For the N-terminal propeptide SYGY166-/-167DEKS (alpha1(I)) and AAQY81-/-82DGKG (alpha2(I)) are identified as meprin cleavage sites) [Prox 2015]; fibrillar procollagen type III + H2O -> fibrillar collagen type III + fibrillar collagen type I propeptide (the enzyme is capable of cleaving off the globular C- and N-terminal prodomains of fibrillar collagen type I and type III) [Prox 2015]; Fibronectin + H2O -> ? (an extracellular matrix-related substrate) [Prox 2015]; MMP1 protein + H2O -> ? (an extracellular matrix-related substrate) [Prox 2015]; Muc2 protein + H2O -> ? (an extracellular matrix-related substrate) [Prox 2015]; nidogen 1 + H2O -> ? (an extracellular matrix-related substrate) [Prox 2015]
Natural substrates and products in Homo sapiens: tenascin-C + H2O -> ? (an extracellular matrix-related substrate) [Prox 2015]; meprin beta preferentially cleaves substrates with acidic amino acids in P1'-position [Schulze 2018]; angiotensin II + H2O -> ? [Becker-Pauly 2015]; bradykinin + H2O -> ? [Becker-Pauly 2015]; Collagen IV + H2O -> ? [Becker-Pauly 2015]; Fibronectin + H2O -> ? [Becker-Pauly 2015]; gastrin + H2O -> ? [Becker-Pauly 2015]; laminin V + H2O -> ? [Becker-Pauly 2015]; nidogen 1 + H2O -> ? [Becker-Pauly 2015]
Substrates and products in Homo sapiens: angiotensin I + H2O -> Asp-Arg-Val-Tyr + Ile-His-Pro-Phe + Ile-His-Pro-Phe-His-Leu (2 cleavage sites: Tyr-Ile and Phe-His) [Sterchi 1988a]; angiotensin I + H2O -> Asp-Arg-Val-Tyr + Ile-His-Pro-Phe + Ile-His-Pro-Phe-His-Leu (i.e. Asp-Arg-Val-Tyr-Ile-His-Pro-Phe-His-Leu, cleavage site: Tyr-Ile) [Sterchi 1988a, Wolz 1995]; angiotensin II + H2O -> Asp-Arg-Val-Tyr + Ile-His-Pro-Phe (cleavage site: Tyr-Ile) [Sterchi 1988a, Wolz 1995]; angiotensin II + H2O -> Asp-Arg-Val-Tyr + Ile-His-Pro-Phe (i.e. Asp-Arg-Val-Tyr-Ile-His-Pro-Phe) [Sterchi 1988a, Wolz 1995]; azocasein + H2O -> fragments of azocasein [Sterchi 1988a]; benzoyl-Gly-His-Leu + H2O -> ? (very poor substrate, t1/2 of more than 16 h) [Sterchi 1988a]; bradykinin + H2O -> Arg-Pro-Pro-Gly + Phe-Ser-Pro-Phe-Arg (i.e. Arg-Pro-Pro-Gly-Phe-Ser-Pro-Phe-Arg, bradykinin(1-7) and bradykinin(1-8) best substrates next to substance P) [Sterchi 1988a]; bradykinin + H2O -> Arg-Pro-Pro-Gly + Phe-Ser-Pro-Phe-Arg (one cleavage site: Phe-Ser) [Sterchi 1988a]; hydrolysis occurs on carboxy side of aromatic residues [Sterchi 1988a]; dansyl-(D)-Ala-Gly-4-phenylalanylglycine, [Leu]-enkephalin, [Met]-enkephalin [Sterchi 1988a]; N-Benzoyl-L-tyrosyl-4-aminobenzoate + H2O -> N-Benzoyl-L-tyrosine + 4-aminobenzoate (very poor substrate, t1/2 of more than 16 h) [Sterchi 1988a]; Oxytocin + H2O -> Hydrolyzed oxytocin (poor substrate) [Sterchi 1988a]; Substance P + H2O -> Hydrolyzed substance P (best substrate) [Sterchi 1988a]; Benzyloxycarbonyl-Arg-Arg 4-methylcoumarin 7-amide + H2O -> ? (poor substrate, hydrolysis at 8.2% the rate of succinyl-Leu-Leu-Val-Tyr 4-methylcoumarin 7-amide) [Yamaguchi 1994]; Benzyloxycarbonyl-Glu-Lys-Lys 4-methylcoumarin 7-amide + H2O -> ? (poor substrate, hydrolysis at 9.1% the rate of succinyl-Leu-Leu-Val-Tyr 4-methylcoumarin 7-amide) [Yamaguchi 1994]; Benzyloxycarbonyl-Phe-Arg 4-methylcoumarin 7-amide + H2O -> ? (poor substrate, hydrolysis at 3.6% the rate of succinyl-Leu-Leu-Val-Tyr 4-methylcoumarin 7-amide) [Yamaguchi 1994]; Benzyloxycarbonyl-Val-Leu-Lys 4-methylcoumarin 7-amide + H2O -> ? (poor substrate, hydrolysis at 10.4% the rate of succinyl-Leu-Leu-Val-Tyr 4-methylcoumarin 7-amide) [Yamaguchi 1994]; Glutaryl-Phe 4-methylcoumarin 7-amide + H2O -> ? (poor substrate, hydrolysis at 2.4% the rate of succinyl-Leu-Leu-Val-Tyr 4-methylcoumarin 7-amide) [Yamaguchi 1994]; Leu-Val-Tyr 4-methylcoumarin 7-amide + H2O -> ? (poor substrate, hydrolysis at 6.2% the rate of succinyl-Leu-Leu-Val-Tyr 4-methylcoumarin 7-amide) [Yamaguchi 1994]

References:
[Beynon 1981] Beynon, R.J.; Shannon, J.D.; Bond, J.S. Purification and characterization of a metallo-endoproteinase from mouse kidney (1981), Biochem. J., 199, 591-598.
[Butler 1987] Butler, P.E.; McKay, M.J.; Bond, J.S. Characterization of meprin, a membrane-bound metalloendopeptidase from mouse kidney (1987), Biochem. J., 241, 229-235.
[Sterchi 1988a] Sterchi, E.E.; Naim, H.Y.; Lentze, M.J.; Hauri, H.P.; Fransen, J.A.M. N-Benzoyl-L-tyrosyl-p-aminobenzoic acid hydrolase: a metalloendopeptidase of the human intestinal microvillus membrane which degrades biologically active peptides (1988), Arch. Biochem. Biophys., 265, 105-118.
[Dumermuth 1991] Dumermuth, E.; Sterchi, E.E.; Jiang, W.; Wolz, R.L.; Bond, J.S.; Flannery, A.V.; Beynon, R.J. The astacin family of metalloendopeptidases (1991), J. Biol. Chem., 266, 21381-21385.
[Barnes 1989] Barnes, K.; Ingram, J.; Kenny, A.J. Proteins of the kidney microvillar membrane. Structural and immunochemical properties of rat endopeptidase-2 and its immunohistochemical localization in tissues of rat and mouse (1989), Biochem. J., 264, 335-346.
[Kounnas 1991] Kounnas, M.Z.; Woltz, R.L.; Gorbea, C.M.; Bond, J.S. Meprin-A and -B. Cell surface endopeptidases of the mouse kidney (1991), J. Biol. Chem., 266, 17350-17357.
[Marchand 1994] Marchand, P.; Tang, J.; Bond, J.S. Membrane association and oligomeric organization of the alpha and beta subunits of mouse meprin A (1994), J. Biol. Chem., 269, 15388-15393.
[Yamaguchi 1994] Yamaguchi, T.; Fukase, M.; Sugimoto, T.; Kido, H.; Chihara, K. Purification of meprin from human kidney and its role in parathyroid hormone degradation (1994), Biol. Chem. Hoppe-Seyler, 375, 821-824.
[Wolz 1994] Wolz, R.L. A kinetic comparison of the homologous proteases astacin and meprin A (1994), Arch. Biochem. Biophys., 310, 144-151.
[Marchand 1995] Marchand, P.; Tang, J.; Johnson, G.D.; Bond, J.S. COOH-Terminal proteolytic processing of secreted and membrane forms of the alpha subunit of the metalloprotease meprin A. Requirement of the I domain for processing in the endoplasmic reticulum (1995), J. Biol. Chem., 270, 5449-5456.
[Wolz 1995] Wolz, R.L.; Bond, J.S. Meprins A and B (1995), Methods Enzymol., 248, 325-345.
[Sterchi 1988b] Sterchi, E.E.; Naim, H.Y.; Lentze, M.J. Biosynthesis of N-benzoyl-L-tyrosyl-p-aminobenzoic acid hydrolase: disulfide-linked dimers are formed at the site of synthesis in the rough endoplasmic reticulum (1988), Arch. Biochem. Biophys., 265, 119-127.
[Doll 2002] Doll, B.A.; Villa, J.P.; Ishmael, F.T.; Bond, J.S. Zinc ligands in an astacin family metalloprotease meprin A (2002), Biol. Chem., 383, 1167-1173.
[Kadowaki 2000] Kadowaki, T.; Tsukuba, T.; Bertenshaw, G.P.; Bond, J.S. N-Linked oligosaccharides on the meprin A metalloprotease are important for secretion and enzymatic activity, but not for apical targeting (2000), J. Biol. Chem., 275, 25577-25584.
[Bertenshaw 2001] Bertenshaw, G.P.; Turk, B.E.; Hubbard, S.J.; Matters, G.L.; Bylander, J.E.; Crisman, J.M.; Cantley, L.C.; Bond, J.S. Marked differences between metalloproteases meprin A and B in substrate and peptide bond specificity (2001), J. Biol. Chem., 276, 13248-13255.
[Ishmael 2001] Ishmael, F.T.; Norcum, M.T.; Benkovic, S.J.; Bond, J.S. Multimeric structure of the secreted meprin A metalloproteinase and characterization of the functional protomer (2001), J. Biol. Chem., 276, 23207-23211.
[Villa 2003] Villa, J.P.; Bertenshaw, G.P.; Bond, J.S. Critical Amino Acids in the Active Site of Meprin Metalloproteinases for Substrate and Peptide Bond Specificity (2003), J. Biol. Chem., 278, 42545-42550.
[Mathew 2005] Mathew, R.; Futterweit, S.; Valderrama, E.; Tarectecan, A.A.; Bylander, J.E.; Bond, J.S.; Trachtman, H. Meprin-alpha in chronic diabetic nephropathy: interaction with the renin-angiotensin axis (2005), Am. J. Physiol. Renal Physiol., 289, F911-F921.
[Kruse 2004] Kruse, M.; Becker, C.; Lottaz, D.; Koehler, D.; Yiallouros, I.; Krell, H.; Sterchi, E.E.; Stoecker, W. Human meprin alpha and beta homo-oligomers: cleavage of basement membrane proteins and sensitivity to metalloprotease inhibitors (2004), Biochem. J., 378, 383-389.
[Hengst 2004] Hengst, J.A.; Bond, J.S. Transport of meprin subunits through the secretory pathway: role of the transmembrane and cytoplasmic domains and oligomerization (2004), J. Biol. Chem., 279, 34856-34864.
[Ishmael 2006] Ishmael, S.S.; Ishmael, F.T.; Jones, A.D.; Bond, J.S. Protease domain glycans affect oligomerization, disulfide bond formation, and stability of the meprin A metalloprotease homooligomer (2006), J. Biol. Chem., 281, 37404-37415.
[DeGuzman 2004] DeGuzman, J.B.; Speiser, P.W.; Trachtman, H. Urinary meprin-a: a potential marker of diabetic nephropathy (2004), J. Pediatr. Endocrinol. Metab., 17, 1663-1666.
[Bylander 2007] Bylander, J.E.; Bertenshaw, G.P.; Matters, G.L.; Hubbard, S.J.; Bond, J.S. Human and mouse homo-oligomeric meprin A metalloendopeptidase: substrate and inhibitor specificities (2007), Biol. Chem., 388, 1163-1172.
[Heinzelmann-Schwarz 2007] Heinzelmann-Schwarz, V.A.; Scolyer, R.A.; Scurry, J.P.; Smith, A.N.; Gardiner-Garden, M.; Biankin, A.V.; Baron-Hay, S.; Scott, C.; Ward, R.L.; Fink, D.; Hacker, N.F.; Sutherland, R.L.; OBrien, P.M. Low meprin alpha expression differentiates primary ovarian mucinous carcinoma from gastrointestinal cancers that commonly metastasise to the ovaries (2007), J. Clin. Pathol., 60, 622-626.
[Becker-Pauly 2007] Becker-Pauly, C.; Hoewel, M.; Walker, T.; Vlad, A.; Aufenvenne, K.; Oji, V.; Lottaz, D.; Sterchi, E.E.; Debela, M.; Magdolen, V.; Traupe, H.; Stoecker, W. The alpha and beta subunits of the metalloprotease meprin are expressed in separate layers of human epidermis, revealing different functions in keratinocyte proliferation and differentiation (2007), J. Invest. Dermatol., 127, 1115-1125.
[Herzog 2009] Herzog, C.; Haun, R.S.; Kaushal, V.; Mayeux, P.R.; Shah, S.V.; Kaushal, G.P. Meprin A and meprin alpha generate biologically functional IL-1beta from pro-IL-1beta (2009), Biochem. Biophys. Res. Commun., 379, 904-908.
[Banerjee 2009] Banerjee, S.; Oneda, B.; Yap, L.M.; Jewell, D.P.; Matters, G.L.; Fitzpatrick, L.R.; Seibold, F.; Sterchi, E.E.; Ahmad, T.; Lottaz, D.; Bond, J.S. MEP1A allele for meprin A metalloprotease is a susceptibility gene for inflammatory bowel disease (2009), Mucosal Immunol., 2, 220-231.
[Ohler 2010] Ohler, A.; Debela, M.; Wagner, S.; Magdolen, V.; Becker-Pauly, C. Analyzing the protease web in skin: meprin metalloproteases are activated specifically by KLK4, 5 and 8 vice versa leading to processing of proKLK7 thereby triggering its activation (2010), Biol. Chem., 391, 455-460.
[Boerrigter 2009] Boerrigter, G.; Costello-Boerrigter, L.C.; Harty, G.J.; Huntley, B.K.; Cataliotti, A.; Lapp, H.; Burnett, J.C. B-type natriuretic peptide 8-32, which is produced from mature BNP 1-32 by the metalloprotease meprin A, has reduced bioactivity (2009), Am. J. Physiol. Regul. Integr. Comp. Physiol., 296, R1744-R1750.
[Gao 2009] Gao, P.; Guo, R.W.; Chen, J.F.; Chen, Y.; Wang, H.; Yu, Y.; Huang, L. A meprin inhibitor suppresses atherosclerotic plaque formation in ApoE-/- mice (2009), Atherosclerosis, 207, 84-92.
[Schuette 2010] Schuette, A.; Hedrich, J.; Stoecker, W.; Becker-Pauly, C. Let it flow: Morpholino knockdown in zebrafish embryos reveals a pro-angiogenic effect of the metalloprotease meprin alpha2 (2010), PLoS ONE, 5, e8835.
[Gao 2010] Gao, P.; Si, L.Y. Meprin-alpha metalloproteases enhance lipopolysaccharide-stimulated production of tumour necrosis factor-alpha and interleukin-1beta in peripheral blood mononuclear cells via activation of NF-kappaB (2010), Regul. Pept., 160, 99-105.
[Dickey 2010] Dickey, D.M.; Potter, L.R. Human B-type natriuretic peptide is not degraded by meprin A (2010), Biochem. Pharmacol., 80, 1007-1011.
[Garcํa-Caballero 2011] Garcํa-Caballero, A.; Ishmael, S.; Dang, Y.; Gillie, D.; Bond, J.; Milgram, S.; Stutts, M. Activation of the epithelial sodium channel by the metalloprotease meprin beta subunit (2011), Channels, 5, 14-22.
[Kaushal 2013] Kaushal, G.P.; Haun, R.S.; Herzog, C.; Shah, S.V. Meprin A metalloproteinase and its role in acute kidney injury (2013), Am. J. Physiol. Renal Physiol., 304, F1150-F1158.
[Bao 2013] Bao, J.; Yura, R.E.; Matters, G.L.; Bradley, S.G.; Shi, P.; Tian, F.; Bond, J.S. Meprin A impairs epithelial barrier function, enhances monocyte migration, and cleaves the tight junction protein occludin (2013), Am. J. Physiol. Renal Physiol., 305, F714-F726.
[Niyitegeka 2015] Niyitegeka, J.M.; Bastidas, A.C.; Newman, R.H.; Taylor, S.S.; Ongeri, E.M. Isoform-specific interactions between meprin metalloproteases and the catalytic subunit of protein kinase A: significance in acute and chronic kidney injury (2015), Am. J. Physiol. Renal Physiol., 308, F56-68.
[Broder 2013a] Broder, C.; Becker-Pauly, C. The metalloproteases meprin alpha and meprin beta: Unique enzymes in inflammation, neurodegeneration, cancer and fibrosis (2013), Biochem. J., 450, 253-264.
[Madoux 2014] Madoux, F.; Tredup, C.; Spicer, T.P.; Scampavia, L.; Chase, P.S.; Hodder, P.S.; Fields, G.B.; Becker-Pauly, C.; Minond, D. Development of high throughput screening assays and pilot screen for inhibitors of metalloproteases meprin alpha and beta (2014), Biopolymers, 102, 396-406.
[Hirano 2012] Hirano, M.; Ma, B.; Kawasaki, N.; Oka, S.; Kawasaki, T. Role of interaction of mannan-binding protein with meprins at the initial step of complement activation in ischemia/reperfusion injury to mouse kidney (2012), Glycobiology, 22, 84-95.
[Herzog 2014] Herzog, C.; Haun, R.S.; Ludwig, A.; Shah, S.V.; Kaushal, G.P. ADAM10 is the major sheddase responsible for the release of membrane-associated meprin A (2014), J. Biol. Chem., 289, 13308-13322.
[Keiffer 2014] Keiffer, T.R.; Bond, J.S. Meprin metalloproteases inactivate interleukin 6 (2014), J. Biol. Chem., 289, 7580-7588.
[Chaudhuri 2014] Chaudhuri, A.; Sarkar, I.; Chakraborty, S. Comparative analysis of binding sites of human meprins with hydroxamic acid derivative by molecular dynamics simulation study (2014), J. Biomol. Struct. Dyn., 32, 1969-1978.
[Prox 2015] Prox, J.; Arnold, P.; Becker-Pauly, C. Meprin alpha and meprin beta: procollagen proteinases in health and disease (2015), Matrix Biol., 44-46, 7-13.
[Broder 2013b] Broder, C.; Arnold, P.; Vadon-Le Goff, S.; Konerding, M.A.; Bahr, K.; Mueller, S.; Overall, C.M.; Bond, J.S.; Koudelka, T.; Tholey, A.; Hulmes, D.J.; Moali, C.; Becker-Pauly, C. Metalloproteases meprin ? and meprin ? are C- and N-procollagen proteinases important for collagen assembly and tensile strength (2013), Proc. Natl. Acad. Sci. USA, 110, 14219-14224.
[Schulze 2018] Schulze, A.; Wermann, M.; Demuth, H.U.; Yoshimoto, T.; Ramsbeck, D.; Schlenzig, D.; Schilling, S. Continuous assays for meprin alpha and beta using prolyl tripeptidyl aminopeptidase (PtP) from Porphyromonas gingivalis (2018), Anal. Biochem., 559, 11-16 .
[Chaudhuri 2016] Chaudhuri, A.; Bera, A.K.; Sarkar, I.; Chakraborty, S. Insights from analysis of binding sites of human meprins screening of inhibitors by molecular dynamics simulation study (2016), Comb. Chem. High Throughput Screen., 19, 246-258 .
[Chaudhuri 2018] Chaudhuri, A.; Chakraborty, S. Structure-activity relationship of astacin metalloproteases A comparative study using EDTA (2018), Curr. Enzyme Inhib., 14, 131-140 .
[Sato 2015] Sato, Y.; Kobayashi, D.; Kohno, T.; Kidani, Y.; Prox, J.; Becker-Pauly, C.; Hattori, M. Determination of cleavage site of Reelin between its sixth and seventh repeat and contribution of meprin metalloproteases to the cleavage (2015), J. Biochem., 159, 305-312 .
[Becker-Pauly 2015] Becker-Pauly, C.; Rose-John, S. Meprin and ADAM metalloproteases two sides of the same coin? (2015), Matrix Metalloproteinase Biology (ed. Sagi I. and Gaffney J.P.), 7j, 115-130 .
[Breig 2017] Breig, O.; Yates, M.; Neaud, V.; Couchy, G.; Grigoletto, A.; Lucchesi, C.; Prox, J.; Zucman-Rossi, J.; Becker-Pauly, C.; Rosenbaum, J. Metalloproteinase meprin alpha regulates migration and invasion of human hepatocarcinoma cells and is a mediator of the oncoprotein Reptin (2017), Oncotarget, 8, 7839-7851 .